2-amino-3-chloro-1,4-naphthoquinone
Homo sapiens, Comparative Toxicogenomics Database, MeSH C433215

Effects on cell and tissue processes:
- [sodium arsenite affects hydrocarbon metabolic process] which results in increased abundance of 2-amino-3-chloro-1,4-naphthoquinone, in Hep G2 Cells (PMID 38734222)
